L-pipecolate:NADP+ 2-oxidoreductase
KEGG reaction R02203

## Equation
L-Pipecolate + NADP+ <=> Delta1-Piperideine-2-carboxylate + NADPH + H+

## Compounds
  NADPH (C00005, C21H30N7O17P3)
  NADP+ (C00006, C21H29N7O17P3)
  H+ (C00080, H)
  L-Pipecolate (C00408, C6H11NO2)
  Delta1-Piperideine-2-carboxylate (C04092, C6H9NO2)

## Substrate-product pairs
  NADPH / NADP+ (RC00001)
  L-Pipecolate / Delta1-Piperideine-2-carboxylate (RC00135)

## Pathways
  Lysine degradation (map00310)
  Tropane, piperidine and pyridine alkaloid biosynthesis (map00960)
  Metabolic pathways (map01100)
  Microbial metabolism in diverse environments (map01120)

## Modules
  Lysine degradation, bacteria, L-lysine => D-lysine => succinate (M00960)

## Enzymes
  1-piperideine-2-carboxylate/1-pyrroline-2-carboxylate reductase [NAD(P)H] (EC 1.5.1.1)
  1-piperideine-2-carboxylate/1-pyrroline-2-carboxylate reductase (NADPH) (EC 1.5.1.21)

## Orthologs
  delta1-piperideine-2-carboxylate reductase (dpkA, lhpD, K13609)
  1-piperideine-2-carboxylate/1-pyrroline-2-carboxylate reductase [NAD(P)H] (lhpI, K19743): Arabidopsis AT5G52810

## Comment
  NADH (see R02201)

## Cross-references
  RHEA: 12527
